Organism: Pyrococcus furiosus (strain ATCC 43587 / DSM 3638 / JCM 8422 / Vc1)

Sub-pathway: isocitrate from oxaloacetate
Step 1 of 2: Citrate synthase, gene gltA (PF0203), UniProt Q53554, EC 2.3.3.16
  oxaloacetate + acetyl-CoA + H2O = citrate + CoA + H(+) [RHEA:16845]

Pathway: tricarboxylic acid cycle (carbohydrate metabolism) in Pyrococcus furiosus (strain ATCC 43587 / DSM 3638 / JCM 8422 / Vc1).
